Pathway figure: TNF biology, pathogenic mechanisms and emerging therapeutic strategies
Paper: TNF biology, pathogenic mechanisms and emerging therapeutic strategies. George D. Kalliolias, et al. Nat Rev Rheumatol. ;12(1):49-62. PMC4809675, F1
Possible Homo sapiens genes, matched automatically to the figure's text: TNF, TRADD, TRAF2, MLKL

Caption: a | TNF receptor 1 (TNFR1) signalling is activated by both soluble and transmembrane TNF. TNFR1 bears a death domain that recruits the adaptor protein TNFR1-associated death domain protein (TRADD). Ligation of TNFR1 by soluble TNF or transmembrane TNF leads initially to the assembly of complex I, which activates nuclear factor κB (NFκB) and mitogen-activated protein kinases (MAPKs). TNFR1–complex I signalling induces inflammation, tissue degeneration, cell survival and proliferation, and orchestrates the immune defence against pathogens. Alternative signalling modalities, associated with programmed cell death, can also be activated downstream of TNFR1. The formation of the complexes IIa and IIb (also known as ripoptosome) results in apoptosis, whereas complex IIc (necrosome) induces necroptosis and inflammation. b | TNFR2 is proposed to be fully activated primarily by transmembrane TNF, in the context of cell-to-cell interactions. TNFR2 recruits TNFR-associated factor 2 (TRAF2) via its TRAF domain, triggering the formation of complex I and the downstream activation of NFκB, MAPKs and AKT. TNFR2 mediates primarily homeostatic bioactivities including tissue regeneration, cell proliferation and cell survival. This pathway can also initiate inflammatory effects and host defence against pathogens. MLKL, mixed lineage kinase domain-like protein.
